MNXR198304: Farnesyltranstransferase

Reaction: diphosphate + 3 H(+) + (2E,6E,10E)-geranylgeranyl diphosphate = farnesyl diphosphate + isopentenyl diphosphate
Mass and charge balanced.
Compounds:
- diphosphate (MNXM11; chebi:33019), HO7P2, charge -3, SMILES [H]OP(=O)([O-])OP(=O)([O-])[O-]
- H(+) (MNXM1; mnx:PROTON), H, charge 1, SMILES [H+]
- (2E,6E,10E)-geranylgeranyl diphosphate (MNXM728266; chebi:58756), C20H33O7P2, charge -3, SMILES CC(C)=CCC/C(C)=C/CC/C(C)=C/CC/C(C)=C/COP(=O)([O-])OP(=O)([O-])[O-]
- farnesyl diphosphate (MNXM1363834; chebi:50277), C15H28O7P2, charge 0, SMILES CC(C)=CCCC(C)=CCCC(C)=CCOP(=O)(O)OP(=O)(O)O
- isopentenyl diphosphate (MNXM83; chebi:128769), C5H9O7P2, charge -3, SMILES C=C(C)CCOP(=O)([O-])OP(=O)([O-])[O-]
EC numbers: 2.5.1.29 (geranylgeranyl diphosphate synthase)

The same reaction in each source database:
- BiGG FRTT (Farnesyltranstransferase): Diphosphate + Geranylgeranyl diphosphate C20H33O7P2 = Farnesyl diphosphate + Isopentenyl diphosphate
- BiGG GGPS_1 (Geranylgeranyl diphosphate synthase): Geranylgeranyl diphosphate C20H33O7P2 + H+ + Diphosphate = Farnesyl diphosphate + Isopentenyl diphosphate
- BiGG GGPS_h (Geranylgeranyl diphosphate synthase): Geranylgeranyl diphosphate C20H33O7P2 + Diphosphate = Farnesyl diphosphate + Isopentenyl diphosphate
- SABIO-RK 2078: Isopentenyl diphosphate + trans,trans-Farnesyl diphosphate = Diphosphate + Geranylgeranyl diphosphate
